SynGO synapse annotation of Stat3
GO-CAM causal activity model. Organism: Rattus norvegicus.
Rationale: Authors examined the distribution of STAT3 in the rat brain. Using western blotting and subcellular fractionation authors found STAT3 immunoreactivity in the various subcellular fractions, including synaptic fractions. Then, they performed electron microscopy in the cerebral cortex with DAB enhancement, with and without post-staining to enhance visualization of some structures. By doing this, authors found PSDs and subsynaptic regions strongly labelled, though non-immunoreactive PSDs were also observed. Presynaptic terminals were not labelled. Moreover, authors also found phosphorylation of STAT3 in PSD fractions, which suggest that STAT3 signaling occurs at postsynaptic sites.. Experimental description: From M&M: Postsynaptic density (PSD) fractions of the forebrain were obtained from Wistar rats. For immunohistochemical examination at the light microscopic level, brains from Wistar rats were used.

Annotated activities:
1. activity of Stat3 [cell fractionation, electron microscopy, immunodetection assay, qualitative western immunoblotting: PMID 10891587]
   occurs in: postsynaptic density (part of cerebral cortex) [PMID 10891587]

Gene products: Stat3